A drug

[Properties]
Formula: C22H22ClN5O2S
Exact mass: 455.1183
Mol weight: 455.96

[Efficacy]
Platelet activating factor antagonist

[Targets]
PTAFR

[Pathways of the targets]
Neuroactive ligand-receptor interaction (hsa04080)

The drug described above: Apafant (JAN/USAN/INN)
KEGG drug D01652

[Classification]
Target-based classification of drugs > G Protein-coupled receptors > Rhodopsin family > Platelet activating factor > PTAFR

[Cross-references]
CAS: 105219-56-5
PubChem: 7848715
LigandBox: D01652
NIKKAJI: J240.205J
